# LldR regulon

Organism: Shewanella baltica OS155
Source: RegPrecise 3
Regulator type: Transcription factor
Regulation mode: activator (repressor)
Size: 3 genes in 1 operons
Method: comparative genomics reconstruction; positions are relative to the first gene's start codon

Regulated operons:
- lldE-lldF-lldG. Site: TAAATTAGGGCTACTTATTCC at -123 (score 5.7). Genes: lldE (Sbal_1352): Predicted L-lactate dehydrogenase, Fe-S oxidoreductase subunit YkgE; lldF (Sbal_1351): Predicted L-lactate dehydrogenase, Iron-sulfur cluster-binding subunit YkgF; lldG (Sbal_1350): Predicted L-lactate dehydrogenase, hypothetical protein subunit SO1518.

Biological process: Lactate utilization
Effector: L-lactate
Regulator family: LysR
Regulator locus tag: Sbal_3151
Regulog: LldR - Shewanellaceae
